Reaction: [NiFe]-hydrogenase large subunit with unformed NiFe(CO)(CN)2 cofactor + H2O = holo-[NiFe]-hydrogenase large subunit + Oligopeptide
Not balanced or not checked.
Compounds:
- [NiFe]-hydrogenase large subunit with unformed NiFe(CO)(CN)2 cofactor (MNXM1562919; metacycM:HyCE-Ni-Fe-CO-CN2), C3H3FeN2NiOS4*4, charge 5, SMILES [*]S.[*]S.[*]S[Ni+2].[*]S~[Fe+2](C#N)(C#N)C#[O+]
- H2O (WATER; mnx:WATER), H2O, charge 0, SMILES [H]O[H]
- holo-[NiFe]-hydrogenase large subunit (MNXM1562921; metacycM:HycE-Ni-Fe-CO-CN2), C3FeN2NiOS4*4, charge 1, SMILES [*]S[Ni]1(S[*])S([*])~[Fe](C#N)(C#N)(C#[O+])~S1[*]
- Oligopeptide (MNXM96973; keggC:C00098), C4H6N2O3*2, charge 0, SMILES [*]C(N)C(=O)NC([*])C(=O)O

The same reaction in each source database:
- MetaCyc: [NiFe]-hydrogenase large subunit with unformed NiFe(CO)(CN)2 cofactor + H2O => an oligopeptide + holo-[NiFe]-hydrogenase large subunit

Names: HycI peptidase
EC numbers: 3.4.23.51 (HycI peptidase)
Source identifiers: MetaCyc RXN-22655
MetaNetX MNXR199453
